Organism: Carboxydothermus hydrogenoformans (strain ATCC BAA-161 / DSM 6008 / Z-2901)

Sub-pathway: L-isoleucine from 2-oxobutanoate
Step 2 of 4: Ketol-acid reductoisomerase (NADP(+)), gene ilvC (CHY_0519), UniProt Q3AEQ7, EC 1.1.1.86
  (2R)-2,3-dihydroxy-3-methylbutanoate + NADP(+) = (2S)-2-acetolactate + NADPH + H(+) [RHEA:22068]
  (2R,3R)-2,3-dihydroxy-3-methylpentanoate + NADP(+) = (S)-2-ethyl-2-hydroxy-3-oxobutanoate + NADPH + H(+) [RHEA:13493]
  Cofactors: Mg(2+)
  Function: Involved in the biosynthesis of branched-chain amino acids (BCAA). Catalyzes an alkyl-migration followed by a ketol-acid reduction of (S)-2-acetolactate (S2AL) to yield (R)-2,3-dihydroxy-isovalerate. In the isomerase reaction, S2AL is rearranged via a Mg-dependent methyl migration to produce 3-hydroxy-3-methyl-2-ketobutyrate (HMKB). In the reductase reaction, this 2-ketoacid undergoes a metal-dependent reduction by NADPH to yield (R)-2,3-dihydroxy-isovalerate.
  Evidence for the pathway: by sequence model
Step 3 of 4: Dihydroxy-acid dehydratase, gene ilvD (CHY_0516), UniProt Q3AER0, EC 4.2.1.9
  (2R)-2,3-dihydroxy-3-methylbutanoate => 3-methyl-2-oxobutanoate + H2O [RHEA:24809]
  (2R,3R)-2,3-dihydroxy-3-methylpentanoate => (S)-3-methyl-2-oxopentanoate + H2O [RHEA:27694]
  Cofactors: [2Fe-2S] cluster, Mg(2+)
  Evidence for the pathway: by sequence model

Pathway: L-isoleucine biosynthesis (amino-acid biosynthesis) in Carboxydothermus hydrogenoformans (strain ATCC BAA-161 / DSM 6008 / Z-2901).
